Norgestrel
Gallus gallus, Comparative Toxicogenomics Database, MeSH D009644

Interactions in context:
- 17 alpha-Hydroxyprogesterone Caproate inhibits the reaction [[6-fluorotestosterone co-treated with Norgestrel] binds to and results in increased activity of AR protein] (PMID 33049310)
- 17-alpha-Hydroxyprogesterone inhibits the reaction [[6-fluorotestosterone co-treated with Norgestrel] binds to and results in increased activity of AR protein] (PMID 33049310)
- 1-hydroxypyrene inhibits the reaction [[6-fluorotestosterone co-treated with Norgestrel] binds to and results in increased activity of AR protein] (PMID 33049310)
- 2,2-bis(4-hydroxyphenyl)-1,1,1-trichloroethane inhibits the reaction [[6-fluorotestosterone co-treated with Norgestrel] binds to and results in increased activity of AR protein] (PMID 33049310)
- 2,2'-bisphenol F inhibits the reaction [[6-fluorotestosterone co-treated with Norgestrel] binds to and results in increased activity of AR protein] (PMID 33049310)
- 2,4,5-trichlorophenol inhibits the reaction [[6-fluorotestosterone co-treated with Norgestrel] binds to and results in increased activity of AR protein] (PMID 33049310)
- 2,4,6-triiodophenol inhibits the reaction [[6-fluorotestosterone co-treated with Norgestrel] binds to and results in increased activity of AR protein] (PMID 33049310)
- 2-chloro-4-phenylphenol inhibits the reaction [[6-fluorotestosterone co-treated with Norgestrel] binds to and results in increased activity of AR protein] (PMID 33049310)
- 2-tolidine inhibits the reaction [[6-fluorotestosterone co-treated with Norgestrel] binds to and results in increased activity of AR protein] (PMID 33049310)
- 3-iodo-2-propynylbutylcarbamate inhibits the reaction [[6-fluorotestosterone co-treated with Norgestrel] binds to and results in increased activity of AR protein] (PMID 33049310)
- 3-phenoxybenzylalcohol inhibits the reaction [[6-fluorotestosterone co-treated with Norgestrel] binds to and results in increased activity of AR protein] (PMID 33049310)
- 4,4'-dichlorodiphenyl sulfone inhibits the reaction [[6-fluorotestosterone co-treated with Norgestrel] binds to and results in increased activity of AR protein] (PMID 33049310)
- 4-cumylphenol inhibits the reaction [[6-fluorotestosterone co-treated with Norgestrel] binds to and results in increased activity of AR protein] (PMID 33049310)
- 4-phenylphenol inhibits the reaction [[6-fluorotestosterone co-treated with Norgestrel] binds to and results in increased activity of AR protein] (PMID 33049310)
- 4-tert-octylphenol inhibits the reaction [[6-fluorotestosterone co-treated with Norgestrel] binds to and results in increased activity of AR protein] (PMID 33049310)
- [6-fluorotestosterone co-treated with Norgestrel] binds to and results in increased activity of AR protein (PMID 33049310)
- 7-dimethylamino-4-methylcoumarin inhibits the reaction [[6-fluorotestosterone co-treated with Norgestrel] binds to and results in increased activity of AR protein] (PMID 33049310)
- 9-phenanthrol inhibits the reaction [[6-fluorotestosterone co-treated with Norgestrel] binds to and results in increased activity of AR protein] (PMID 33049310)
- acetochlor inhibits the reaction [[6-fluorotestosterone co-treated with Norgestrel] binds to and results in increased activity of AR protein] (PMID 33049310)
- acetyl methyl tetramethyl tetralin inhibits the reaction [[6-fluorotestosterone co-treated with Norgestrel] binds to and results in increased activity of AR protein] (PMID 33049310)
- afimoxifene inhibits the reaction [[6-fluorotestosterone co-treated with Norgestrel] binds to and results in increased activity of AR protein] (PMID 33049310)
- alpha-isomethylionone inhibits the reaction [[6-fluorotestosterone co-treated with Norgestrel] binds to and results in increased activity of AR protein] (PMID 33049310)
- Apigenin inhibits the reaction [[6-fluorotestosterone co-treated with Norgestrel] binds to and results in increased activity of AR protein] (PMID 33049310)
- atraric acid inhibits the reaction [[6-fluorotestosterone co-treated with Norgestrel] binds to and results in increased activity of AR protein] (PMID 33049310)
- Azinphosmethyl inhibits the reaction [[6-fluorotestosterone co-treated with Norgestrel] binds to and results in increased activity of AR protein] (PMID 33049310)
- bicalutamide inhibits the reaction [[6-fluorotestosterone co-treated with Norgestrel] binds to and results in increased activity of AR protein] (PMID 33049310)
- bisphenol A inhibits the reaction [[6-fluorotestosterone co-treated with Norgestrel] binds to and results in increased activity of AR protein] (PMID 33049310)
- bromuconazole inhibits the reaction [[6-fluorotestosterone co-treated with Norgestrel] binds to and results in increased activity of AR protein] (PMID 33049310)
- butylphen inhibits the reaction [[6-fluorotestosterone co-treated with Norgestrel] binds to and results in increased activity of AR protein] (PMID 33049310)
- chlorobenzilate inhibits the reaction [[6-fluorotestosterone co-treated with Norgestrel] binds to and results in increased activity of AR protein] (PMID 33049310)
- chloroxylenol inhibits the reaction [[6-fluorotestosterone co-treated with Norgestrel] binds to and results in increased activity of AR protein] (PMID 33049310)
- Clomiphene inhibits the reaction [[6-fluorotestosterone co-treated with Norgestrel] binds to and results in increased activity of AR protein] (PMID 33049310)
- clorophene inhibits the reaction [[6-fluorotestosterone co-treated with Norgestrel] binds to and results in increased activity of AR protein] (PMID 33049310)
- Coumaphos inhibits the reaction [[6-fluorotestosterone co-treated with Norgestrel] binds to and results in increased activity of AR protein] (PMID 33049310)
- Cyproterone Acetate inhibits the reaction [[6-fluorotestosterone co-treated with Norgestrel] binds to and results in increased activity of AR protein] (PMID 33049310)
- d,d-T80-prallethrin inhibits the reaction [[6-fluorotestosterone co-treated with Norgestrel] binds to and results in increased activity of AR protein] (PMID 33049310)
- DDT inhibits the reaction [[6-fluorotestosterone co-treated with Norgestrel] binds to and results in increased activity of AR protein] (PMID 33049310)
- Dehydroepiandrosterone inhibits the reaction [[6-fluorotestosterone co-treated with Norgestrel] binds to and results in increased activity of AR protein] (PMID 33049310)
- devrinol inhibits the reaction [[6-fluorotestosterone co-treated with Norgestrel] binds to and results in increased activity of AR protein] (PMID 33049310)
- diallyl phthalate inhibits the reaction [[6-fluorotestosterone co-treated with Norgestrel] binds to and results in increased activity of AR protein] (PMID 33049310)
- Dichlorodiphenyldichloroethane inhibits the reaction [[6-fluorotestosterone co-treated with Norgestrel] binds to and results in increased activity of AR protein] (PMID 33049310)
- Dichlorodiphenyl Dichloroethylene inhibits the reaction [[6-fluorotestosterone co-treated with Norgestrel] binds to and results in increased activity of AR protein] (PMID 33049310)
- dicloran inhibits the reaction [[6-fluorotestosterone co-treated with Norgestrel] binds to and results in increased activity of AR protein] (PMID 33049310)
- Diethylstilbestrol inhibits the reaction [[6-fluorotestosterone co-treated with Norgestrel] binds to and results in increased activity of AR protein] (PMID 33049310)
- dimethomorph inhibits the reaction [[6-fluorotestosterone co-treated with Norgestrel] binds to and results in increased activity of AR protein] (PMID 33049310)
- diniconazole inhibits the reaction [[6-fluorotestosterone co-treated with Norgestrel] binds to and results in increased activity of AR protein] (PMID 33049310)
- Disulfiram inhibits the reaction [[6-fluorotestosterone co-treated with Norgestrel] binds to and results in increased activity of AR protein] (PMID 33049310)
- dithiopyr inhibits the reaction [[6-fluorotestosterone co-treated with Norgestrel] binds to and results in increased activity of AR protein] (PMID 33049310)
- Diuron inhibits the reaction [[6-fluorotestosterone co-treated with Norgestrel] binds to and results in increased activity of AR protein] (PMID 33049310)
- enilconazole inhibits the reaction [[6-fluorotestosterone co-treated with Norgestrel] binds to and results in increased activity of AR protein] (PMID 33049310)
- Equilin inhibits the reaction [[6-fluorotestosterone co-treated with Norgestrel] binds to and results in increased activity of AR protein] (PMID 33049310)
- Estrone inhibits the reaction [[6-fluorotestosterone co-treated with Norgestrel] binds to and results in increased activity of AR protein] (PMID 33049310)
- ethafluralin inhibits the reaction [[6-fluorotestosterone co-treated with Norgestrel] binds to and results in increased activity of AR protein] (PMID 33049310)
- Ethinyl Estradiol inhibits the reaction [[6-fluorotestosterone co-treated with Norgestrel] binds to and results in increased activity of AR protein] (PMID 33049310)
- fenarimol inhibits the reaction [[6-fluorotestosterone co-treated with Norgestrel] binds to and results in increased activity of AR protein] (PMID 33049310)
- Fenitrothion inhibits the reaction [[6-fluorotestosterone co-treated with Norgestrel] binds to and results in increased activity of AR protein] (PMID 33049310)
- Fenthion inhibits the reaction [[6-fluorotestosterone co-treated with Norgestrel] binds to and results in increased activity of AR protein] (PMID 33049310)
- Finasteride inhibits the reaction [[6-fluorotestosterone co-treated with Norgestrel] binds to and results in increased activity of AR protein] (PMID 33049310)
- fludioxonil inhibits the reaction [[6-fluorotestosterone co-treated with Norgestrel] binds to and results in increased activity of AR protein] (PMID 33049310)
- fluoranthene inhibits the reaction [[6-fluorotestosterone co-treated with Norgestrel] binds to and results in increased activity of AR protein] (PMID 33049310)
- Flutamide inhibits the reaction [[6-fluorotestosterone co-treated with Norgestrel] binds to and results in increased activity of AR protein] (PMID 33049310)
- Genistein inhibits the reaction [[6-fluorotestosterone co-treated with Norgestrel] binds to and results in increased activity of AR protein] (PMID 33049310)
- hydroxyflutamide inhibits the reaction [[6-fluorotestosterone co-treated with Norgestrel] binds to and results in increased activity of AR protein] (PMID 33049310)
- Levonorgestrel inhibits the reaction [[6-fluorotestosterone co-treated with Norgestrel] binds to and results in increased activity of AR protein] (PMID 33049310)
- Linuron inhibits the reaction [[6-fluorotestosterone co-treated with Norgestrel] binds to and results in increased activity of AR protein] (PMID 33049310)
- Melengestrol Acetate inhibits the reaction [[6-fluorotestosterone co-treated with Norgestrel] binds to and results in increased activity of AR protein] (PMID 33049310)
- Mestranol inhibits the reaction [[6-fluorotestosterone co-treated with Norgestrel] binds to and results in increased activity of AR protein] (PMID 33049310)
- metconazole inhibits the reaction [[6-fluorotestosterone co-treated with Norgestrel] binds to and results in increased activity of AR protein] (PMID 33049310)
- Methoxychlor inhibits the reaction [[6-fluorotestosterone co-treated with Norgestrel] binds to and results in increased activity of AR protein] (PMID 33049310)
- Methyl Parathion inhibits the reaction [[6-fluorotestosterone co-treated with Norgestrel] binds to and results in increased activity of AR protein] (PMID 33049310)
- Mitotane inhibits the reaction [[6-fluorotestosterone co-treated with Norgestrel] binds to and results in increased activity of AR protein] (PMID 33049310)
- nilutamide inhibits the reaction [[6-fluorotestosterone co-treated with Norgestrel] binds to and results in increased activity of AR protein] (PMID 33049310)
- nitrofen inhibits the reaction [[6-fluorotestosterone co-treated with Norgestrel] binds to and results in increased activity of AR protein] (PMID 33049310)
- nonylphenol inhibits the reaction [[6-fluorotestosterone co-treated with Norgestrel] binds to and results in increased activity of AR protein] (PMID 33049310)
- Norgestrel binds to and results in increased activity of AR protein (PMID 33049310)
- Norgestrel inhibits the reaction [[6-fluorotestosterone co-treated with Norgestrel] binds to and results in increased activity of AR protein] (PMID 33049310)
- o,p'-DDT inhibits the reaction [[6-fluorotestosterone co-treated with Norgestrel] binds to and results in increased activity of AR protein] (PMID 33049310)
- oxybenzone inhibits the reaction [[6-fluorotestosterone co-treated with Norgestrel] binds to and results in increased activity of AR protein] (PMID 33049310)
- pendimethalin inhibits the reaction [[6-fluorotestosterone co-treated with Norgestrel] binds to and results in increased activity of AR protein] (PMID 33049310)
- phenanthrene inhibits the reaction [[6-fluorotestosterone co-treated with Norgestrel] binds to and results in increased activity of AR protein] (PMID 33049310)
- phenothiazine inhibits the reaction [[6-fluorotestosterone co-treated with Norgestrel] binds to and results in increased activity of AR protein] (PMID 33049310)
- phosalone inhibits the reaction [[6-fluorotestosterone co-treated with Norgestrel] binds to and results in increased activity of AR protein] (PMID 33049310)
- procymidone inhibits the reaction [[6-fluorotestosterone co-treated with Norgestrel] binds to and results in increased activity of AR protein] (PMID 33049310)
- Propanil inhibits the reaction [[6-fluorotestosterone co-treated with Norgestrel] binds to and results in increased activity of AR protein] (PMID 33049310)
- pyrene inhibits the reaction [[6-fluorotestosterone co-treated with Norgestrel] binds to and results in increased activity of AR protein] (PMID 33049310)
- Rosiglitazone inhibits the reaction [[6-fluorotestosterone co-treated with Norgestrel] binds to and results in increased activity of AR protein] (PMID 33049310)
- S-methyl benzo(1,2,3)thiadiazole-7-carbothioate inhibits the reaction [[6-fluorotestosterone co-treated with Norgestrel] binds to and results in increased activity of AR protein] (PMID 33049310)
- Spironolactone inhibits the reaction [[6-fluorotestosterone co-treated with Norgestrel] binds to and results in increased activity of AR protein] (PMID 33049310)
- tebuconazole inhibits the reaction [[6-fluorotestosterone co-treated with Norgestrel] binds to and results in increased activity of AR protein] (PMID 33049310)
- Tetrachlorvinphos inhibits the reaction [[6-fluorotestosterone co-treated with Norgestrel] binds to and results in increased activity of AR protein] (PMID 33049310)
- Triclosan inhibits the reaction [[6-fluorotestosterone co-treated with Norgestrel] binds to and results in increased activity of AR protein] (PMID 33049310)
- triflumizol inhibits the reaction [[6-fluorotestosterone co-treated with Norgestrel] binds to and results in increased activity of AR protein] (PMID 33049310)
- Triiodothyronine inhibits the reaction [[6-fluorotestosterone co-treated with Norgestrel] binds to and results in increased activity of AR protein] (PMID 33049310)
- triphenyltin chloride inhibits the reaction [[6-fluorotestosterone co-treated with Norgestrel] binds to and results in increased activity of AR protein] (PMID 33049310)
- triticonazole inhibits the reaction [[6-fluorotestosterone co-treated with Norgestrel] binds to and results in increased activity of AR protein] (PMID 33049310)
- Troglitazone inhibits the reaction [[6-fluorotestosterone co-treated with Norgestrel] binds to and results in increased activity of AR protein] (PMID 33049310)
- vinclozolin inhibits the reaction [[6-fluorotestosterone co-treated with Norgestrel] binds to and results in increased activity of AR protein] (PMID 33049310)
- Zearalenone inhibits the reaction [[6-fluorotestosterone co-treated with Norgestrel] binds to and results in increased activity of AR protein] (PMID 33049310)
